Enzyme: Transferred to 1.14.14.96
EC 1.14.13.36
Class: Oxidoreductases > Acting on paired donors, with incorporation or reduction of molecular oxygen > With NADH or NADPH as one donor, and incorporation of one atom of oxygen into the other donor

Comment
Transferred entry: 5-O-(4-coumaroyl)-D-quinate 3'-monooxygenase. Now EC 1.14.14.96, 5-O-(4-coumaroyl)-D-quinate 3'-monooxygenase

History
EC 1.14.13.36 created 1990, deleted 2018
